# phosphinomethylmalate isomerase
EC 4.2.1.166
Class: Lyases > Carbon-oxygen lyases > Hydro-lyases
Systematic name: 2-(phosphinomethyl)malate hydro-lyase [3-(phosphinomethyl)malate-forming]
Also called: pmi (gene name)

[Reaction]
* 2-(hydroxyphosphonoylmethyl)malate = 3-(hydroxyphosphonoylmethyl)malate (overall reaction)
* (1a) 2-(hydroxyphosphonoylmethyl)malate = 2-(phosphinatomethylidene)butanedioate + H2O
* (1b) 2-(phosphinatomethylidene)butanedioate + H2O = 3-(hydroxyphosphonoylmethyl)malate

[Reactions in KEGG]
* 2-Phosphinomethylmalate <=> 3-Phosphinomethylmalate (R11408)

[Substrates]
* 2-(hydroxyphosphonoylmethyl)malate; 2-(phosphinatomethylidene)butanedioate; H2O

[Products]
* 3-(hydroxyphosphonoylmethyl)malate; 2-(phosphinatomethylidene)butanedioate; H2O

[Pathways]
* Phosphonate and phosphinate metabolism (map00440)
* Biosynthesis of secondary metabolites (map01110)

[Comment]
* The enzyme, characterized from the bacterium Streptomyces viridochromogenes, is involved in bialaphos biosynthesis. The enzyme from the bacterium Kitasatospora phosalacinea participates in the biosynthesis of the related compound phosalacine. Both compounds contain the nonproteinogenic amino acid L-phosphinothricin that acts as a potent inhibitor of EC 6.3.1.2, glutamine synthetase. The similar enzyme EC 4.2.1.3, aconitate hydratase, cannot catalyse this reaction.

[Orthologs]
* phosphinomethylmalate isomerase (pmi, K20930)

[History]
* EC 4.2.1.166 created 2016

[References]
* Heinzelmann E et al. The phosphinomethylmalate isomerase gene pmi, encoding an aconitase-like enzyme, is involved in the synthesis of phosphinothricin tripeptide in Streptomyces viridochromogenes. Appl Environ Microbiol 67:3603-9 (2001) PMID:11472937
